Resveratrol (part 29 of 38)
Homo sapiens, Comparative Toxicogenomics Database, MeSH D000077185

- [Plant Extracts co-treated with Resveratrol] results in decreased expression of TEX28 mRNA (PMID 23557933)
- [Plant Extracts co-treated with Resveratrol] results in decreased expression of TEX29 mRNA (PMID 23557933)
- [Coumestrol co-treated with Resveratrol] results in increased expression of TEX30 mRNA (PMID 19167446)
- [Plant Extracts co-treated with Resveratrol] results in decreased expression of TEX44 mRNA (PMID 23557933)
- [Plant Extracts co-treated with Resveratrol] results in decreased expression of TEX55 mRNA (PMID 23557933)
- Resveratrol inhibits the reaction [Lipopolysaccharides results in increased activity of TF protein] (PMID 16507316)
- 1H-(1,2,4)oxadiazolo(4,3-a)quinoxalin-1-one inhibits the reaction [Resveratrol results in increased expression of TFAM mRNA] (PMID 24041027)
- [Plant Extracts co-treated with Resveratrol] results in increased expression of TFAM mRNA (PMID 23557933)
- Resveratrol inhibits the reaction [Hydrogen Peroxide results in decreased expression of TFAM mRNA] (PMID 23859249)
- Resveratrol promotes the reaction [lipopolysaccharide, E coli O55-B5 results in increased expression of TFAM mRNA] (PMID 24041027)
- tin protoporphyrin IX inhibits the reaction [Resveratrol promotes the reaction [lipopolysaccharide, E coli O55-B5 results in increased expression of TFAM mRNA]] (PMID 24041027)
- tin protoporphyrin IX inhibits the reaction [Resveratrol results in increased expression of TFAM mRNA] (PMID 24041027)
- Resveratrol results in increased localization of and results in increased activity of TFAP2A protein (PMID 16488535)
- [Plant Extracts co-treated with Resveratrol] results in decreased expression of TFAP2C mRNA (PMID 23557933)
- Resveratrol results in increased localization of and results in increased activity of TFAP2C protein (PMID 16488535)
- [Plant Extracts co-treated with Resveratrol] results in decreased expression of TFAP2E mRNA (PMID 23557933)
- [Plant Extracts co-treated with Resveratrol] results in decreased expression of TFAP4 mRNA (PMID 23557933)
- [Plant Extracts co-treated with Resveratrol] results in increased expression of TFB1M mRNA (PMID 23557933)
- [Coumestrol co-treated with Resveratrol] results in increased expression of TFDP1 mRNA (PMID 19167446)
- [Plant Extracts co-treated with Resveratrol] results in increased expression of TFEC mRNA (PMID 23557933)
- [Plant Extracts co-treated with Resveratrol] results in decreased expression of TFF2 mRNA (PMID 23557933)
- [Coumestrol co-treated with Resveratrol] results in increased expression of TFF3 mRNA (PMID 19167446)
- [Plant Extracts co-treated with Resveratrol] results in decreased expression of TFR2 mRNA (PMID 23557933)
- Resveratrol inhibits the reaction [Glucose results in increased expression of TGFB1 protein] (PMID 20578705)
- Resveratrol inhibits the reaction [Oxalic Acid results in increased expression of TGFB1 protein] (PMID 24145091)
- Resveratrol inhibits the reaction [Paraquat results in increased expression of TGFB1 protein] (PMID 22493042)
- Resveratrol inhibits the reaction [TGFB1 protein results in increased expression of VIM mRNA] (PMID 23146760, 23992306)
- Resveratrol inhibits the reaction [TGFB1 protein results in increased expression of VIM protein] (PMID 23146760, 23992306, 25884904)
- Resveratrol inhibits the reaction [Thyroxine results in increased expression of TGFB1 mRNA] (PMID 31336132)
- [Coumestrol co-treated with Resveratrol] results in decreased expression of TGFB2 mRNA (PMID 19167446)
- Resveratrol inhibits the reaction [Oxalic Acid results in increased expression of TGFBR1 protein] (PMID 24145091)
- Resveratrol inhibits the reaction [Oxalic Acid results in increased expression of TGFBR2 protein] (PMID 24145091)
- [Coumestrol co-treated with Resveratrol] results in decreased expression of TGIF1 mRNA (PMID 19167446)
- [Coumestrol co-treated with Resveratrol] results in increased expression of TGIF2 mRNA (PMID 19167446)
- [Plant Extracts co-treated with Resveratrol] results in decreased expression of TGIF2 mRNA (PMID 23557933)
- Resveratrol inhibits the reaction [Tetrachlorodibenzodioxin results in increased expression of TGM1 mRNA] (PMID 16985168)
- Resveratrol inhibits the reaction [Tetrachlorodibenzodioxin results in increased expression of TGM3 mRNA] (PMID 16985168)
- [Plant Extracts co-treated with Resveratrol] results in decreased expression of TGM4 mRNA (PMID 23557933)
- [Plant Extracts co-treated with Resveratrol] results in decreased expression of TH mRNA (PMID 23557933)
- [Plant Extracts co-treated with Resveratrol] results in decreased expression of THAP11 mRNA (PMID 23557933)
- [Plant Extracts co-treated with Resveratrol] results in decreased expression of THEM5 mRNA (PMID 23557933)
- [Plant Extracts co-treated with Resveratrol] results in increased expression of THG1L mRNA (PMID 23557933)
- [Plant Extracts co-treated with Resveratrol] results in increased expression of THOC1 mRNA (PMID 23557933)
- [Plant Extracts co-treated with Resveratrol] results in increased expression of THOC2 mRNA (PMID 23557933)
- [Plant Extracts co-treated with Resveratrol] results in increased expression of THOC3 mRNA (PMID 23557933)
- [Plant Extracts co-treated with Resveratrol] results in increased expression of THOC4 mRNA (PMID 23557933)
- [Plant Extracts co-treated with Resveratrol] results in increased expression of THOC6 mRNA (PMID 23557933)
- [Plant Extracts co-treated with Resveratrol] results in increased expression of THRAP3 mRNA (PMID 23557933)
- [Coumestrol co-treated with Resveratrol] results in increased expression of THSD4 mRNA (PMID 19167446)
- [Plant Extracts co-treated with Resveratrol] results in increased expression of THUMPD1 mRNA (PMID 23557933)
- [Plant Extracts co-treated with Resveratrol] results in increased expression of THUMPD3 mRNA (PMID 23557933)
- [Plant Extracts co-treated with Resveratrol] results in decreased expression of TICAM1 mRNA (PMID 23557933)
- Resveratrol inhibits the reaction [Oxygen deficiency results in increased expression of TICAM1 mRNA] (PMID 23452621)
- [Plant Extracts co-treated with Resveratrol] results in increased expression of TICAM2 mRNA (PMID 23557933)
- [Plant Extracts co-treated with Resveratrol] results in increased expression of TIGAR mRNA (PMID 23557933)
- [Plant Extracts co-treated with Resveratrol] results in increased expression of TIGD2 mRNA (PMID 23557933)
- [Plant Extracts co-treated with Resveratrol] results in decreased expression of TIGD5 mRNA (PMID 23557933)
- [Coumestrol co-treated with Resveratrol] results in increased expression of TIMELESS mRNA (PMID 19167446)
- [Plant Extracts co-treated with Resveratrol] results in increased expression of TIMELESS mRNA (PMID 23557933)
- [Plant Extracts co-treated with Resveratrol] results in increased expression of TIMM17A mRNA (PMID 23557933)
- [Plant Extracts co-treated with Resveratrol] results in increased expression of TIMM21 mRNA (PMID 23557933)
- [Plant Extracts co-treated with Resveratrol] results in increased expression of TIMM23 mRNA (PMID 23557933)
- [Plant Extracts co-treated with Resveratrol] results in increased expression of TIMM29 mRNA (PMID 23557933)
- [Plant Extracts co-treated with Resveratrol] results in increased expression of TIMM8A mRNA (PMID 23557933)
- [Plant Extracts co-treated with Resveratrol] results in decreased expression of TIMM9 mRNA (PMID 23557933)
- [Coumestrol co-treated with Resveratrol] results in decreased expression of TIMP3 mRNA (PMID 19167446)
- [Plant Extracts co-treated with Resveratrol] results in decreased expression of TIMP3 mRNA (PMID 23557933)
- Resveratrol inhibits the reaction [Particulate Matter results in increased expression of TIPARP mRNA] (PMID 21652769)
- [Coumestrol co-treated with Resveratrol] results in increased expression of TIPIN mRNA (PMID 19167446)
- [Coumestrol co-treated with Resveratrol] results in increased expression of TK1 mRNA (PMID 19167446)
- [Plant Extracts co-treated with Resveratrol] results in decreased expression of TLCD2 mRNA (PMID 23557933)
- [Coumestrol co-treated with Resveratrol] results in increased expression of TLCD3A mRNA (PMID 19167446)
- [Plant Extracts co-treated with Resveratrol] results in decreased expression of TLCD3B mRNA (PMID 23557933)
- [Plant Extracts co-treated with Resveratrol] results in decreased expression of TLE2 mRNA (PMID 23557933)
- [Plant Extracts co-treated with Resveratrol] results in decreased expression of TLE3 mRNA (PMID 23557933)
- [Plant Extracts co-treated with Resveratrol] results in decreased expression of TLE5 mRNA (PMID 23557933)
- [Plant Extracts co-treated with Resveratrol] results in decreased expression of TLL1 mRNA (PMID 23557933)
- Resveratrol inhibits the reaction [Oxygen deficiency results in increased expression of TLR1 mRNA] (PMID 23452621)
- [Resveratrol co-treated with TLR2 protein] results in increased secretion of TNF protein (PMID 24035785)
- Resveratrol inhibits the reaction [Oxygen deficiency results in increased expression of TLR2 mRNA] (PMID 23452621)
- [Resveratrol co-treated with [Lipopolysaccharides binds to and results in increased activity of TLR4 protein]] results in increased secretion of TNF protein (PMID 24035785)
- Resveratrol inhibits the reaction [Lipopolysaccharides results in increased expression of TLR4 protein] (PMID 26497626)
- Resveratrol promotes the reaction [[Lipopolysaccharides binds to and results in increased activity of TLR4 protein] which results in increased expression of TNF mRNA] (PMID 24035785)
- TLR4 protein affects the susceptibility to Resveratrol (PMID 24758933)
- [Resveratrol co-treated with TLR5 protein] results in increased secretion of TNF protein (PMID 24035785)
- [Plant Extracts co-treated with Resveratrol] results in decreased expression of TLX2 mRNA (PMID 23557933)
- [Plant Extracts co-treated with Resveratrol] results in decreased expression of TM4SF18 mRNA (PMID 23557933)
- [Plant Extracts co-treated with Resveratrol] results in decreased expression of TM4SF5 mRNA (PMID 23557933)
- [Plant Extracts co-treated with Resveratrol] results in decreased expression of TM6SF2 mRNA (PMID 23557933)
- [Plant Extracts co-treated with Resveratrol] results in increased expression of TM9SF3 mRNA (PMID 23557933)
- [Plant Extracts co-treated with Resveratrol] results in increased expression of TMA16 mRNA (PMID 23557933)
- [Plant Extracts co-treated with Resveratrol] results in decreased expression of TMBIM1 mRNA (PMID 23557933)
- [Plant Extracts co-treated with Resveratrol] results in decreased expression of TMC3 mRNA (PMID 23557933)
- [Coumestrol co-treated with Resveratrol] results in decreased expression of TMC4 mRNA (PMID 19167446)
- [Plant Extracts co-treated with Resveratrol] results in increased expression of TMED2 mRNA (PMID 23557933)
- [Plant Extracts co-treated with Resveratrol] results in increased expression of TMED6 mRNA (PMID 23557933)
- [Plant Extracts co-treated with Resveratrol] results in decreased expression of TMEM105 mRNA (PMID 23557933)
- [Coumestrol co-treated with Resveratrol] results in increased expression of TMEM106C mRNA (PMID 19167446)
- [Plant Extracts co-treated with Resveratrol] results in decreased expression of TMEM106C mRNA (PMID 23557933)
- [Plant Extracts co-treated with Resveratrol] results in increased expression of TMEM106C mRNA (PMID 23557933)
- [Coumestrol co-treated with Resveratrol] results in increased expression of TMEM107 mRNA (PMID 19167446)
- [Plant Extracts co-treated with Resveratrol] results in increased expression of TMEM120B mRNA (PMID 23557933)
- [Plant Extracts co-treated with Resveratrol] results in decreased expression of TMEM125 mRNA (PMID 23557933)
- [Plant Extracts co-treated with Resveratrol] results in increased expression of TMEM126A mRNA (PMID 23557933)
- [Plant Extracts co-treated with Resveratrol] results in increased expression of TMEM126B mRNA (PMID 23557933)
- [Plant Extracts co-treated with Resveratrol] results in decreased expression of TMEM130 mRNA (PMID 23557933)
- [Plant Extracts co-treated with Resveratrol] results in decreased expression of TMEM132A mRNA (PMID 23557933)
- [Plant Extracts co-treated with Resveratrol] results in decreased expression of TMEM132D mRNA (PMID 23557933)
- [Plant Extracts co-treated with Resveratrol] results in decreased expression of TMEM132E-DT mRNA (PMID 23557933)
- [Plant Extracts co-treated with Resveratrol] results in decreased expression of TMEM138 mRNA (PMID 23557933)
- [Plant Extracts co-treated with Resveratrol] results in increased expression of TMEM144 mRNA (PMID 23557933)
- [Plant Extracts co-treated with Resveratrol] results in decreased expression of TMEM145 mRNA (PMID 23557933)
- [Plant Extracts co-treated with Resveratrol] results in increased expression of TMEM14B mRNA (PMID 23557933)
- [Plant Extracts co-treated with Resveratrol] results in decreased expression of TMEM150A mRNA (PMID 23557933)
- [Plant Extracts co-treated with Resveratrol] results in increased expression of TMEM156 mRNA (PMID 23557933)
- [Plant Extracts co-treated with Resveratrol] results in decreased expression of TMEM158 mRNA (PMID 23557933)
- [Coumestrol co-treated with Resveratrol] results in increased expression of TMEM164 mRNA (PMID 19167446)
- [Plant Extracts co-treated with Resveratrol] results in increased expression of TMEM167A mRNA (PMID 23557933)
- [Plant Extracts co-treated with Resveratrol] results in increased expression of TMEM168 mRNA (PMID 23557933)
- [Plant Extracts co-treated with Resveratrol] results in decreased expression of TMEM184B mRNA (PMID 23557933)
- [Plant Extracts co-treated with Resveratrol] results in increased expression of TMEM186 mRNA (PMID 23557933)
- [Plant Extracts co-treated with Resveratrol] results in decreased expression of TMEM198 mRNA (PMID 23557933)
- [Plant Extracts co-treated with Resveratrol] results in decreased expression of TMEM200B mRNA (PMID 23557933)
- [Plant Extracts co-treated with Resveratrol] results in decreased expression of TMEM215 mRNA (PMID 23557933)
- [Plant Extracts co-treated with Resveratrol] results in decreased expression of TMEM216 mRNA (PMID 23557933)
- [Plant Extracts co-treated with Resveratrol] results in increased expression of TMEM216 mRNA (PMID 23557933)
- [Plant Extracts co-treated with Resveratrol] results in decreased expression of TMEM221 mRNA (PMID 23557933)
- [Coumestrol co-treated with Resveratrol] results in increased expression of TMEM237 mRNA (PMID 19167446)
- [Plant Extracts co-treated with Resveratrol] results in decreased expression of TMEM258 mRNA (PMID 23557933)
- [Plant Extracts co-treated with Resveratrol] results in decreased expression of TMEM26 mRNA (PMID 23557933)
- [Plant Extracts co-treated with Resveratrol] results in increased expression of TMEM33 mRNA (PMID 23557933)
- [Coumestrol co-treated with Resveratrol] results in increased expression of TMEM38B mRNA (PMID 19167446)
- [Plant Extracts co-treated with Resveratrol] results in decreased expression of TMEM47 mRNA (PMID 23557933)
- [Plant Extracts co-treated with Resveratrol] results in increased expression of TMEM50B mRNA (PMID 23557933)
- [Plant Extracts co-treated with Resveratrol] results in decreased expression of TMEM52 mRNA (PMID 23557933)
- [Plant Extracts co-treated with Resveratrol] results in decreased expression of TMEM61 mRNA (PMID 23557933)
- [Plant Extracts co-treated with Resveratrol] results in increased expression of TMEM62 mRNA (PMID 23557933)
- [Coumestrol co-treated with Resveratrol] results in increased expression of TMEM64 mRNA (PMID 19167446)
- [Plant Extracts co-treated with Resveratrol] results in increased expression of TMEM70 mRNA (PMID 23557933)
- [Plant Extracts co-treated with Resveratrol] results in decreased expression of TMEM72 mRNA (PMID 23557933)
- [Plant Extracts co-treated with Resveratrol] results in decreased expression of TMEM74B mRNA (PMID 23557933)
- [Plant Extracts co-treated with Resveratrol] results in increased expression of TMEM87A mRNA (PMID 23557933)
- [Plant Extracts co-treated with Resveratrol] results in decreased expression of TMEM89 mRNA (PMID 23557933)
- [Plant Extracts co-treated with Resveratrol] results in decreased expression of TMEM9 mRNA (PMID 23557933)
- [Coumestrol co-treated with Resveratrol] results in increased expression of TMEM97 mRNA (PMID 19167446)
- [Plant Extracts co-treated with Resveratrol] results in increased expression of TMF1 mRNA (PMID 23557933)
- [Plant Extracts co-treated with Resveratrol] results in increased expression of TMOD2 mRNA (PMID 23557933)
- [Coumestrol co-treated with Resveratrol] results in increased expression of TMPO mRNA (PMID 19167446)
- [Plant Extracts co-treated with Resveratrol] results in increased expression of TMPO mRNA (PMID 23557933)
- [Coumestrol co-treated with Resveratrol] results in increased expression of TMPRSS3 mRNA (PMID 19167446)
- [Plant Extracts co-treated with Resveratrol] results in decreased expression of TMPRSS9 mRNA (PMID 23557933)
- [Coumestrol co-treated with Resveratrol] results in increased expression of TMSB15A mRNA (PMID 19167446)
- [Plant Extracts co-treated with Resveratrol] results in increased expression of TMSB15B mRNA (PMID 23557933)
- [Coumestrol co-treated with Resveratrol] results in increased expression of TMT1A mRNA (PMID 19167446)
- [Plant Extracts co-treated with Resveratrol] results in increased expression of TMT1A mRNA (PMID 23557933)
- [Coumestrol co-treated with Resveratrol] results in decreased expression of TMTC2 mRNA (PMID 19167446)
- [Plant Extracts co-treated with Resveratrol] results in increased expression of TMTC4 mRNA (PMID 23557933)
- [Coumestrol co-treated with Resveratrol] results in increased expression of TMX1 mRNA (PMID 19167446)
- [Coumestrol co-treated with Resveratrol] results in increased expression of TMX4 mRNA (PMID 19167446)
- Fulvestrant inhibits the reaction [Resveratrol inhibits the reaction [TNF protein results in increased expression of TNFRSF11B mRNA]] (PMID 24771768)
- garcinol inhibits the reaction [Resveratrol promotes the reaction [TNF protein results in increased expression of TNF mRNA]] (PMID 22748497, 22748497)
- nano-diamino-tetrac promotes the reaction [Resveratrol results in decreased expression of TNF mRNA] (PMID 31883986)
- parthenolide inhibits the reaction [Resveratrol promotes the reaction [TNF protein results in increased expression of TNF mRNA]] (PMID 22748497, 22748497)
- parthenolide inhibits the reaction [Resveratrol results in increased expression of TNF mRNA] (PMID 22748497)
- [Plant Extracts co-treated with Resveratrol] results in decreased expression of TNF mRNA (PMID 23557933)
- Resveratrol analog inhibits the reaction [Lipopolysaccharides results in increased secretion of TNF protein] (PMID 26335192)
- Resveratrol inhibits the reaction [7-ketocholesterol results in increased expression of TNF protein] (PMID 24895526)
- Resveratrol inhibits the reaction [Glucose results in increased expression of TNF mRNA] (PMID 24436987)
- Resveratrol inhibits the reaction [Glucose results in increased expression of TNF protein] (PMID 24436987, 38156429, 39719253)
- Resveratrol inhibits the reaction [lipopolysaccharide, Escherichia coli O111 B4 results in increased expression of TNF mRNA] (PMID 9974427)
- Resveratrol inhibits the reaction [[Lipopolysaccharides co-treated with Nicotine] results in increased expression of TNF mRNA] (PMID 23199342)
- Resveratrol inhibits the reaction [[Lipopolysaccharides co-treated with Nicotine] results in increased secretion of TNF protein] (PMID 23199342)
- Resveratrol inhibits the reaction [Lipopolysaccharides results in increased expression of TNF mRNA] (PMID 17929310, 24707119, 38437956)
- Resveratrol inhibits the reaction [Lipopolysaccharides results in increased expression of TNF protein] (PMID 22493042)
- Resveratrol inhibits the reaction [Lipopolysaccharides results in increased secretion of TNF protein] (PMID 20844277)
- Resveratrol inhibits the reaction [[nickel chloride results in increased abundance of Nickel] which results in increased expression of TNF mRNA] (PMID 31943712)
- Resveratrol inhibits the reaction [Oxygen deficiency results in increased expression of TNF protein] (PMID 23452621)
- Resveratrol inhibits the reaction [Paraquat results in increased expression of TNF protein] (PMID 22493042)
- Resveratrol inhibits the reaction [Particulate Matter results in increased secretion of TNF protein] (PMID 29781141)
- Resveratrol inhibits the reaction [[Tetradecanoylphorbol Acetate co-treated with Calcimycin] results in increased expression of and results in increased secretion of TNF protein] (PMID 19416633)
- Resveratrol inhibits the reaction [[Tetradecanoylphorbol Acetate co-treated with Calcimycin] results in increased expression of TNF mRNA] (PMID 19416633)
- Resveratrol inhibits the reaction [[Tetradecanoylphorbol Acetate co-treated with Ionomycin] results in increased expression of TNF protein] (PMID 16154495)
- Resveratrol inhibits the reaction [Tetradecanoylphorbol Acetate results in increased expression of and results in increased secretion of TNF protein] (PMID 19416633)
- Resveratrol inhibits the reaction [TNF protein results in increased abundance of Dinoprostone] (PMID 23257246)
- Resveratrol inhibits the reaction [TNF protein results in increased abundance of Glycosaminoglycans] (PMID 23257246)
- Resveratrol inhibits the reaction [TNF protein results in increased acetylation of TP53 protein] (PMID 23257246)
- Resveratrol inhibits the reaction [TNF protein results in increased chemical synthesis of Reactive Oxygen Species] (PMID 10843709)
- Resveratrol inhibits the reaction [TNF protein results in increased expression of TNFRSF11B mRNA] (PMID 24771768)
- Resveratrol inhibits the reaction [TNF protein results in increased expression of VCAM1 protein] (PMID 12615669, 17586618, 9846848)
- Resveratrol inhibits the reaction [TNF protein results in increased expression of VEGFA mRNA] (PMID 16973825)
- Resveratrol inhibits the reaction [TNF protein results in increased secretion of VEGFA protein] (PMID 20801891)
- Resveratrol promotes the reaction [Lipopolysaccharides results in increased secretion of TNF protein] (PMID 15135313, 26335192)
- Resveratrol promotes the reaction [nano-diamino-tetrac results in decreased expression of TNF mRNA] (PMID 31883986)
- Resveratrol promotes the reaction [TNF protein results in increased expression of TNF mRNA] (PMID 22748497, 22748497)
- TNF protein results in decreased susceptibility to Resveratrol (PMID 18222423)
- [Plant Extracts co-treated with Resveratrol] results in decreased expression of TNFAIP8L1 mRNA (PMID 23557933)
- [Plant Extracts co-treated with Resveratrol] results in increased expression of TNFAIP8L1 mRNA (PMID 23557933)
- [Benzo(a)pyrene co-treated with Resveratrol] results in increased expression of TNFRSF10A mRNA (PMID 24289642)
- Resveratrol inhibits the reaction [Oxygen deficiency results in increased expression of TNFRSF10A mRNA] (PMID 23452621)
- Resveratrol promotes the reaction [2-(4-morpholinyl)-8-phenyl-4H-1-benzopyran-4-one results in increased expression of TNFRSF10A protein] (PMID 21179458)
- [Benzo(a)pyrene co-treated with Resveratrol] results in increased expression of TNFRSF10B mRNA (PMID 24289642)
- manganese(III)-tetrakis(4-benzoic acid)porphyrin inhibits the reaction [Panobinostat promotes the reaction [Resveratrol results in increased expression of TNFRSF10B protein]] (PMID 22923501)
- manganese(III)-tetrakis(4-benzoic acid)porphyrin inhibits the reaction [Resveratrol results in increased expression of TNFRSF10B protein] (PMID 22923501)
- [N-(2-cyclohexyloxy-4-nitrophenyl)methanesulfonamide promotes the reaction [sodium arsenite results in increased expression of and results in increased localization of TNFRSF10B protein]] results in increased susceptibility to [TNFSF10 protein co-treated with Resveratrol] (PMID 18222423)
- Panobinostat promotes the reaction [Resveratrol results in increased expression of TNFRSF10B protein] (PMID 22923501)
- [Plant Extracts co-treated with Resveratrol] results in increased expression of TNFRSF10B mRNA (PMID 23557933)
- Resveratrol inhibits the reaction [Oxygen deficiency results in increased expression of TNFRSF10B mRNA] (PMID 23452621)
- Resveratrol promotes the reaction [2-(4-morpholinyl)-8-phenyl-4H-1-benzopyran-4-one results in increased expression of TNFRSF10B protein] (PMID 21179458)
- Resveratrol inhibits the reaction [Oxygen deficiency results in increased expression of TNFRSF1A mRNA] (PMID 23452621)
- [Coumestrol co-treated with Resveratrol] results in decreased expression of TNFRSF21 mRNA (PMID 19167446)
- Resveratrol inhibits the reaction [Oxygen deficiency results in increased expression of TNFSF10 mRNA] (PMID 23452621)
- Resveratrol promotes the reaction [2-(4-morpholinyl)-8-phenyl-4H-1-benzopyran-4-one results in increased expression of TNFSF10 protein] (PMID 21179458)
- TNFSF10 protein results in increased susceptibility to Resveratrol (PMID 18222423)
- Resveratrol inhibits the reaction [Oxygen deficiency results in increased expression of TNFSF14 mRNA] (PMID 23452621)
- [Plant Extracts co-treated with Resveratrol] results in decreased expression of TNK1 mRNA (PMID 23557933)
- [Plant Extracts co-treated with Resveratrol] results in increased expression of TNKS mRNA (PMID 23557933)
- [Plant Extracts co-treated with Resveratrol] results in decreased expression of TNKS1BP1 mRNA (PMID 23557933)
- [Plant Extracts co-treated with Resveratrol] results in increased expression of TNKS2 mRNA (PMID 23557933)
- [Plant Extracts co-treated with Resveratrol] results in decreased expression of TNNC1 mRNA (PMID 23557933)
- [Plant Extracts co-treated with Resveratrol] results in decreased expression of TNNC2 mRNA (PMID 23557933)
- [Plant Extracts co-treated with Resveratrol] results in decreased expression of TNNI1 mRNA (PMID 23557933)
- [Lipopolysaccharides co-treated with Resveratrol] results in decreased expression of TNPO1 mRNA (PMID 26667767)
- [Plant Extracts co-treated with Resveratrol] results in decreased expression of TNRC18 mRNA (PMID 23557933)
- Resveratrol results in increased expression of and affects the localization of TNS1 protein (PMID 15735708)
- [Plant Extracts co-treated with Resveratrol] results in decreased expression of TNS2 mRNA (PMID 23557933)
- [Plant Extracts co-treated with Resveratrol] results in decreased expression of TNXB mRNA (PMID 23557933)
- [Plant Extracts co-treated with Resveratrol] results in decreased expression of TOB2P1 mRNA (PMID 23557933)
- [Plant Extracts co-treated with Resveratrol] results in increased expression of TOMM70 mRNA (PMID 23557933)
- [Lipopolysaccharides co-treated with Resveratrol] results in decreased expression of TOP1 mRNA (PMID 26667767)
- [Plant Extracts co-treated with Resveratrol] results in increased expression of TOP1 mRNA (PMID 23557933)
- [Plant Extracts co-treated with Resveratrol] results in increased expression of TOP2B mRNA (PMID 23557933)
- [Coumestrol co-treated with Resveratrol] results in increased expression of TOPBP1 mRNA (PMID 19167446)
- [Plant Extracts co-treated with Resveratrol] results in increased expression of TOPORS mRNA (PMID 23557933)
- [Plant Extracts co-treated with Resveratrol] results in increased expression of TOR1A mRNA (PMID 23557933)
- [Plant Extracts co-treated with Resveratrol] results in increased expression of TOR1AIP2 mRNA (PMID 23557933)
- [Plant Extracts co-treated with Resveratrol] results in increased expression of TOR1B mRNA (PMID 23557933)
- [Plant Extracts co-treated with Resveratrol] results in decreased expression of TOX2 mRNA (PMID 23557933)
- 2-(2-amino-3-methoxyphenyl)-4H-1-benzopyran-4-one inhibits the reaction [Resveratrol affects the localization of TP53 protein] (PMID 18446786)
- 2-(2-amino-3-methoxyphenyl)-4H-1-benzopyran-4-one inhibits the reaction [Resveratrol results in increased expression of TP53 mRNA] (PMID 11889192)
- 2-(2-amino-3-methoxyphenyl)-4H-1-benzopyran-4-one inhibits the reaction [Resveratrol results in increased phosphorylation of and results in increased activity of TP53 protein] (PMID 12131363, 18446786)
- 2-(2-amino-3-methoxyphenyl)-4H-1-benzopyran-4-one inhibits the reaction [Resveratrol results in increased phosphorylation of TP53 protein] (PMID 11889192, 16814113, 16928824)
- 2,2-bis(hydroxymethyl)-1-azabicyclo(2,2,2,)octan-3-one promotes the reaction [TP53 protein results in increased susceptibility to Resveratrol] (PMID 23152798)
- 2-(4-morpholinyl)-8-phenyl-4H-1-benzopyran-4-one inhibits the reaction [Resveratrol results in increased phosphorylation of TP53 protein] (PMID 17534123)
- 2-morpholin-4-yl-6-thianthren-1-yl-pyran-4-one inhibits the reaction [Bleomycin promotes the reaction [Resveratrol results in increased phosphorylation of TP53 protein]] (PMID 24933654)
- 2-morpholin-4-yl-6-thianthren-1-yl-pyran-4-one inhibits the reaction [Hydrogen Peroxide promotes the reaction [Resveratrol results in increased phosphorylation of TP53 protein]] (PMID 24933654)
- 2-morpholin-4-yl-6-thianthren-1-yl-pyran-4-one inhibits the reaction [Resveratrol promotes the reaction [Bleomycin results in increased phosphorylation of TP53 protein]] (PMID 24933654)
- 2-morpholin-4-yl-6-thianthren-1-yl-pyran-4-one inhibits the reaction [Resveratrol promotes the reaction [Hydrogen Peroxide results in increased phosphorylation of TP53 protein]] (PMID 24933654)
- arginyl-glycyl-aspartic acid inhibits the reaction [Resveratrol results in increased phosphorylation of TP53 protein] (PMID 16790523)
- Bleomycin promotes the reaction [Resveratrol results in increased phosphorylation of TP53 protein] (PMID 24933654)
- Capsaicin promotes the reaction [Resveratrol results in increased expression of TP53 protein] (PMID 19846903)
- [Doxorubicin co-treated with Resveratrol] results in increased expression of TP53 mRNA (PMID 26969377)
- [Doxorubicin co-treated with Resveratrol] results in increased expression of TP53 protein (PMID 26969377)
